# NKD2
Organism: Homo sapiens
Protein name: Protein naked cuticle homolog 2

Ligands in cell-cell communication lists:
1. TGFA (Protransforming growth factor alpha): listed by Cellinker (via LIANA)